Organism: Homo sapiens
Source: OmniPath curated transcription factor targets

Targets, with the resources that list them (8):
- CCND2 (cyclin D2): CollecTRI, DoRothEA, ExTRI, TRRUST; PMID 15362048
- CDKN1A (cyclin dependent kinase inhibitor 1A): CollecTRI, DoRothEA, ExTRI, TRRUST; PMID 15362048
- CDKN1B (cyclin dependent kinase inhibitor 1B): CollecTRI, DoRothEA, ExTRI, TRRUST; PMID 15362048
- IFIT3 (interferon induced protein with tetratricopeptide repeats 3): ARACNe-GTEx, CollecTRI, DoRothEA, ExTRI, GEREDB, HOCOMOCO, JASPAR, TFactS, TRRUST; PMID 19351818, 20137113, 20403236, 21056555
- IL27 (interleukin 27): CollecTRI, CytReg, DoRothEA, JASPAR, TRRUST; PMID 20083668
- NCAM1 (neural cell adhesion molecule 1): CollecTRI, DoRothEA, TRRUST; PMID 17431130
- PML (PML nuclear body scaffold): ARACNe-GTEx, CollecTRI, DoRothEA, KEGG, TRRUST; PMID 8681971
- SP100 (SP100 nuclear body protein): CollecTRI, DoRothEA, TRRUST; PMID 8681971

Transcription factor: IRF9 (interferon regulatory factor 9)
